# NadQ regulon

Organism: Rhodospirillum centenum SW
Source: RegPrecise 3
Regulator type: Transcription factor
Regulation mode: repressor
Size: 3 genes in 1 operons
Method: comparative genomics reconstruction; positions are relative to the first gene's start codon

Regulated operons:
Operon nadA-nadB-nadC
  Sites: TTTTACTCTGCGCGAGCATAA at -107 (score 5.1); AAATGCTCAAATCGAGCATAA at -80 (score 5.9)
  nadA (RC1_2989): Quinolinate synthetase (EC 4.1.99.-)
  nadB (RC1_2990): L-aspartate oxidase (EC 1.4.3.16)
  nadC (RC1_2991): Quinolinate phosphoribosyltransferase [decarboxylating] (EC 2.4.2.19)

Biological process: NAD biosynthesis
Regulator family: NadQ
Regulator locus tag: RC1_2755
Regulog: NadQ - Rhodospirillales
